Organism: Bordetella parapertussis (strain 12822 / ATCC BAA-587 / NCTC 13253)

Sub-pathway: CO(2) and NH(3) from urea (urease route)
Step 1 of 1: Urease subunit gamma, gene ureA (BPP3858), UniProt P0A4U1, EC 3.5.1.5
  urea + 2 H2O + H(+) = hydrogencarbonate + 2 NH4(+) [RHEA:20557]
  Location: Cytoplasm
  Evidence for the pathway: by sequence model
Step 1 of 1: Urease subunit beta, gene ureB (BPP3856), UniProt P0A4R3, EC 3.5.1.5
  urea + 2 H2O + H(+) = hydrogencarbonate + 2 NH4(+) [RHEA:20557]
  Location: Cytoplasm
  Evidence for the pathway: by sequence model
Step 1 of 1: Urease subunit alpha, gene ureC (BPP3855), UniProt Q7W417, EC 3.5.1.5
  urea + 2 H2O + H(+) = hydrogencarbonate + 2 NH4(+) [RHEA:20557]
  Cofactors: Ni cation
  Location: Cytoplasm
  Evidence for the pathway: by sequence model

Pathway: urea degradation (nitrogen metabolism) in Bordetella parapertussis (strain 12822 / ATCC BAA-587 / NCTC 13253).
